Pathway figure: Molecular Mechanisms of Functional Adrenocortical Adenoma and Carcinoma: Genetic Characterization and Intracellular Signaling Pathway
Paper: Molecular Mechanisms of Functional Adrenocortical Adenoma and Carcinoma: Genetic Characterization and Intracellular Signaling Pathway. Hiroki Shimada, et al. Biomedicines. 2021 Aug;9(8):892. PMC8389593, F4
Candidate Homo sapiens genes, from OCR of the figure and alias matching: AD5, PCP4, CYP11B2

Caption: Calcium signaling-related factors in APA. Calcium signaling-related factors that have been implicated in the pathogenesis of APA include the potassium channels TASK, PCP4, and Calneurin1. TASK is functionally defective due to genetic mutations that cause depolarization. PCP4 is a factor that activates CaM function. Calneurin1 is a protein that binds intracellular calcium ions and transports them to the ER, where they enhance calcium signaling during depolarization.
